MNXR178064: 1.97.1.4-A-RXN.c

Reaction: 5'-deoxyadenosine + Oxidized-flavodoxins + PYRUVFORMLY-CPLX + L-methionine = Reduced-flavodoxins + S-adenosyl-L-methionine + PYRUVFORMLY-INACTIVE-CPLX
Not balanced or not checked.
Compounds:
- 5'-deoxyadenosine (MNXM1103313; chebi:17319), C10H13N5O3, charge 0, SMILES C[C@H]1O[C@@H](N2C=NC3=C2N=CN=C3N)[C@H](O)[C@@H]1O
- Oxidized-flavodoxins (MNXM1105930; seedM:cpd27758)
- PYRUVFORMLY-CPLX (MNXM680998; seedM:cpd29536)
- L-methionine (MNXM738804; chebi:57844), C5H11NO2S, charge 0, SMILES CSCC[C@H]([NH3+])C(=O)[O-]
- Reduced-flavodoxins (MNXM1107626; seedM:cpd28083)
- S-adenosyl-L-methionine (MNXM1363767; chebi:59789), C15H23N6O5S, charge 1, SMILES C[S+](CC[C@H]([NH3+])C(=O)[O-])C[C@H]1O[C@@H](N2C=NC3=C2N=CN=C3N)[C@H](O)[C@@H]1O
- PYRUVFORMLY-INACTIVE-CPLX (MNXM680999; seedM:cpd29537)
EC numbers: 1.97.1.4 ([formate-C-acetyltransferase]-activating enzyme)

The same reaction in each source database:
- ModelSEED rxn27492 (1.97.1.4-A-RXN.c): S-Adenosyl-L-methionine + Reduced-flavodoxins + PYRUVFORMLY-INACTIVE-CPLX = L-Methionine + 5'-Deoxyadenosine + Oxidized-flavodoxins + PYRUVFORMLY-CPLX
